Increase, lipid accumulation leads to Increase, Liver steatosis
Key event relationship 3854, AOP-Wiki
Upstream event: Increase, lipid accumulation
Downstream event: Increase, Liver steatosis

Part of:
- Inhibition to Microsomal Triglyceride Transfer Protein Leads to Steatosis (AOP 653)